Pathway figure: Piezoelectric Nanomaterials Activated by Ultrasound: The Pathway from Discovery to Future Clinical Adoption
Paper: Piezoelectric Nanomaterials Activated by Ultrasound: The Pathway from Discovery to Future Clinical Adoption. Andrea Cafarelli, et al. ACS Nano. 2021 Jul 27;15(7):11066-11086. PMC8397402, F1

Caption: Scheme of the “US-activated piezoelectric nanoparticle stimulation” paradigm and the main research domains in which this paradigm is nowadays explored. US waves can interact with piezoelectric nanoparticles, generating a localized electrical stimulation used for neuromodulation, regeneration, or cancer treatment purposes.
